Reaction: Acetyl-CoA + 2,3,4,5-Tetrahydrodipicolinate <-> Coenzyme A + N-Acetyl-L-2-amino-6-oxopimelate (SABIO-RK)